Curated chemical-gene interactions, Comparative Toxicogenomics Database
Organism: Homo sapiens

The compound results in increased activity of protein:
- HTR4 (PMID 38876450)

Interactions in context:
- HTR4 protein results in increased susceptibility to the compound (PMID 38876450)
- [HTR4 protein results in increased susceptibility to the compound] which results in increased phosphorylation of PLN protein (PMID 38876450)

Effects on cell and tissue processes:
- [cilostamide results in increased susceptibility to the compound] which results in increased heart contraction, in Heart Atria, Cells, Cultured (PMID 38876450)
- [the compound results in increased activity of HTR4 protein] which results in increased heart contraction, in Heart Atria (PMID 38876450)
- the compound results in increased heart contraction, in Heart Atria, Cells, Cultured (PMID 38876450)
- Serotonin promotes the reaction [[the compound results in increased activity of HTR4 protein] which results in increased heart contraction], in Heart Atria (PMID 38876450)
- Tropisetron inhibits the reaction [[cilostamide results in increased susceptibility to the compound] which results in increased heart contraction], in Heart Atria, Cells, Cultured (PMID 38876450)

Compound: Psilocybin (MeSH D011562)
